One lipid class (a kind of Isogloboside iGb4Cer), from SwissLipids.
SMILES: O([C@@H]1[C@H](O[C@@H](OC[C@@H]([C@@H](CCCCCCCCCCCCCCC)O)NC(=O)*)[C@@H]([C@H]1O)O)CO)[C@@H]2O[C@@H]([C@@H]([C@@H]([C@H]2O)O[C@H]3O[C@@H]([C@@H]([C@@H]([C@H]3O)O[C@H]4[C@@H]([C@H]([C@H]([C@@H](CO)O4)O)O)NC(C)=O)O)CO)O)CO

The entry described above is Isogloboside iGb4Cer (d18:0).